Reaction: Phosphate + Diphosphate + S-Adenosyl-L-methionine <-> ATP + H2O + L-Methionine (SABIO-RK)

Bacillus subtilis: methionine adenosyltransferase (EC 2.5.1.6), metK (P54419). Source: Structural and kinetic properties of Bacillus subtilis S-adenosylmethionine synthetase expressed in Escherichia coli (PMID 18634909).
  H2O + ATP + L-Methionine => Diphosphate + S-Adenosyl-L-methionine + Phosphate; activated by K+; cofactor Mg2+; rate law Michaelis-Menten; recombinant; pH 8, 37 °C; concentration(Mg2+) 0.02 M, concentration(L-Methionine) 0.005 M, Km(ATP) 0.00092 M, concentration(ATP) 0.0005 to 0.003 M, concentration(unknown compound) 0.05 mg/ml, concentration(K+) 0.2 M, Vmax 6.033e-06 mol s^-1 g^-1
  L-Methionine + H2O + ATP => Phosphate + Diphosphate + S-Adenosyl-L-methionine; activated by K+; cofactor Mg2+; rate law Michaelis-Menten; recombinant; pH 8, 37 °C; concentration(unknown compound) 0.05 mg/ml, Vmax 6.033e-06 mol s^-1 g^-1, concentration(ATP) 0.005 M, concentration(K+) 0.2 M, Km(L-Methionine) 0.00026 M, concentration(Mg2+) 0.02 M, concentration(L-Methionine) 0.0005 to 0.004 M
Escherichia coli: methionine adenosyltransferase (EC 2.5.1.6), metK (P0A817). Source: The bifunctional active site of S-adenosylmethionine synthetase. Roles of the basic residues (PMID 10660564).
  ATP + L-Methionine + H2O => Phosphate + Diphosphate + S-Adenosyl-L-methionine; kcat/Km(ATP) 3.3 M^-1 s^-1, Km(L-Methionine) 0.00011 M, kcat/Km(L-Methionine) 2 M^-1 s^-1, Km(ATP) 7e-05 M, concentration(L-Methionine) 1e-05 to 0.0005 M, concentration(ATP) 5e-05 to 0.015 M
  ATP + L-Methionine + H2O => Diphosphate + Phosphate + S-Adenosyl-L-methionine; Km(ATP) 6.6e-05 M, Km(L-Methionine) 0.00024 M, concentration(ATP) 5e-05 to 0.015 M, concentration(L-Methionine) 1e-05 to 0.0005 M, kcat/Km(ATP) 9100 M^-1 s^-1, kcat/Km(L-Methionine) 2500 M^-1 s^-1
  L-Methionine + ATP + H2O => S-Adenosyl-L-methionine + Phosphate + Diphosphate; concentration(ATP) 5e-05 to 0.015 M, kcat/Km(ATP) 0.45 M^-1 s^-1, Km(L-Methionine) 9.5e-05 M, Km(ATP) 8.2e-05 M, concentration(L-Methionine) 1e-05 to 0.0005 M, kcat/Km(L-Methionine) 0.34 M^-1 s^-1
  H2O + ATP + L-Methionine => Phosphate + Diphosphate + S-Adenosyl-L-methionine; kcat/Km(ATP) 0.037 M^-1 s^-1, concentration(L-Methionine) 1e-05 to 0.0005 M, kcat/Km(L-Methionine) 0.37 M^-1 s^-1, concentration(ATP) 5e-05 to 0.015 M, Km(L-Methionine) 0.00054 M, Km(ATP) 0.0052 M
  L-Methionine + H2O + ATP => Diphosphate + S-Adenosyl-L-methionine + Phosphate; kcat/Km(L-Methionine) 0.1 M^-1 s^-1, Km(ATP) 0.00016 M, Km(L-Methionine) 0.0071 M, kcat/Km(ATP) 4.4 M^-1 s^-1, concentration(ATP) 5e-05 to 0.015 M, concentration(L-Methionine) 1e-05 to 0.0005 M
Escherichia coli: methionine adenosyltransferase (EC 2.5.1.6), metK (P0A817). Source: Conformational dynamics of the active site loop of S-adenosylmethionine synthetase illuminated by site-directed spin labeling (PMID 12831838).
  L-Methionine + ATP + H2O => Diphosphate + S-Adenosyl-L-methionine + Phosphate; cofactor Mg2+; recombinant; pH 8, 22 °C; Km(ATP) 8.3e-05 M, Km(L-Methionine) 0.00011 M, kcat 1.5 s^-1, concentration(Mg2+) 0.05 M
  L-Methionine + H2O + ATP => Diphosphate + Phosphate + S-Adenosyl-L-methionine; cofactor Mg2+; Km(ATP) 0.00013 M, kcat 1.6 s^-1, Km(L-Methionine) 0.00045 M, concentration(Mg2+) 0.05 M
  ATP + H2O + L-Methionine => Diphosphate + Phosphate + S-Adenosyl-L-methionine; cofactor Mg2+; Km(ATP) 0.00018 M, Km(L-Methionine) 0.00075 M, kcat 1.4 s^-1, concentration(Mg2+) 0.05 M
  ATP + L-Methionine + H2O => Phosphate + S-Adenosyl-L-methionine + Diphosphate; cofactor Mg2+; Km(L-Methionine) 0.00019 M, kcat 0.23 s^-1, Km(ATP) 0.00018 M, concentration(Mg2+) 0.05 M
  H2O + L-Methionine + ATP => S-Adenosyl-L-methionine + Diphosphate + Phosphate; cofactor Mg2+; Km(ATP) 0.00013 M, Km(L-Methionine) 0.00029 M, concentration(Mg2+) 0.05 M, kcat 1.6 s^-1
Escherichia coli: methionine adenosyltransferase (EC 2.5.1.6), metK (P0A817). Source: S-Adenosylmethionine Synthetase from Escherichia coli (PMID 6251075).
  L-Methionine + ATP + H2O => S-Adenosyl-L-methionine + Diphosphate + Phosphate; activated by K+; recombinant; pH 8.3, 25 °C; Activation constant(K+) 0.0005 M, concentration(L-Methionine) 0.0019 M, concentration(ATP) 0.0031 M
  H2O + ATP + L-Methionine => S-Adenosyl-L-methionine + Diphosphate + Phosphate; activated by NH4+; recombinant; pH 8.3, 25 °C; Activation constant(NH4+) 0.0006 M, concentration(L-Methionine) 0.0019 M, concentration(ATP) 0.0031 M
  H2O + ATP + L-Methionine => Phosphate + S-Adenosyl-L-methionine + Diphosphate; activated by TI+; recombinant; pH 8.3, 25 °C; concentration(L-Methionine) 0.0019 M, Activation constant(TI+) 0.0001 M, concentration(ATP) 0.0031 M
  ATP + L-Methionine + H2O => S-Adenosyl-L-methionine + Diphosphate + Phosphate; activated by Cs+; recombinant; pH 8.3, 25 °C; Activation constant(Cs+) 0.01 M, concentration(L-Methionine) 0.0019 M, concentration(ATP) 0.0031 M
  L-Methionine + ATP + H2O => Phosphate + Diphosphate + S-Adenosyl-L-methionine; activated by Li+; recombinant; pH 8.3, 25 °C; concentration(ATP) 0.0031 M, Activation constant(Li+) 0.012 M, concentration(L-Methionine) 0.0019 M
  H2O + L-Methionine + ATP => S-Adenosyl-L-methionine + Diphosphate + Phosphate; activated by Na+; recombinant; pH 8.3, 25 °C; concentration(ATP) 0.0031 M, Activation constant(Na+) 0.03 M, concentration(L-Methionine) 0.0019 M
  L-Methionine + H2O + ATP => S-Adenosyl-L-methionine + Phosphate + Diphosphate; activated by K+; recombinant; pH 8.3, 25 °C; concentration(ATP) 0.0044 M, Km(ATP) 0.00011 M, concentration(K+) 0.1 M, concentration(L-Methionine) 0.0006 M, Km(L-Methionine) 8e-05 M
  H2O + L-Methionine + ATP => Phosphate + S-Adenosyl-L-methionine + Diphosphate; activated by NH4+; recombinant; pH 8.3, 25 °C; concentration(NH4+) 0.02 M, concentration(L-Methionine) 0.0006 M, Km(ATP) 0.00011 M, Km(L-Methionine) 0.0001 M, concentration(ATP) 0.0044 M
  H2O + ATP + L-Methionine => S-Adenosyl-L-methionine + Diphosphate + Phosphate; activated by TI+; recombinant; pH 8.3, 25 °C; Km(L-Methionine) 0.00011 M, Km(ATP) 0.00015 M, concentration(ATP) 0.0044 M, concentration(TI+) 0.003 M, concentration(L-Methionine) 0.0006 M
  L-Methionine + H2O + ATP => S-Adenosyl-L-methionine + Diphosphate + Phosphate; activated by Cs+; recombinant; pH 8.3, 25 °C; concentration(Cs+) 0.1 M, Km(L-Methionine) 0.0002 M, concentration(L-Methionine) 0.0006 M, concentration(ATP) 0.0044 M, Km(ATP) 0.0002 M
  H2O + ATP + L-Methionine => S-Adenosyl-L-methionine + Diphosphate + Phosphate; activated by Li+; recombinant; pH 8.3, 25 °C; Km(ATP) 0.0003 M, concentration(Li+) 0.1 M, concentration(L-Methionine) 0.0006 M, concentration(ATP) 0.0044 M, Km(L-Methionine) 0.001 M
  H2O + L-Methionine + ATP => Diphosphate + Phosphate + S-Adenosyl-L-methionine; activated by Na+; recombinant; pH 8.3, 25 °C; concentration(ATP) 0.0044 M, Km(L-Methionine) 0.001 M, concentration(Na+) 0.1 M, Km(ATP) 0.0003 M, concentration(L-Methionine) 0.0006 M
  L-Methionine + ATP + H2O => S-Adenosyl-L-methionine + Diphosphate + Phosphate; rate law Competitive product inhibition; recombinant; pH 8.3, 25 °C; Ki(S-Adenosyl-L-methionine) 1e-05 M, concentration(L-Methionine) 0.0003 M
  ATP + L-Methionine + H2O => S-Adenosyl-L-methionine + Phosphate + Diphosphate; inhibited by Triphosphate; rate law Competitive inhibition; recombinant; pH 8.3, 25 °C; Ki(Triphosphate) 8e-06 M, concentration(L-Methionine) 0.0003 M
  H2O + ATP + L-Methionine => Phosphate + Diphosphate + S-Adenosyl-L-methionine; rate law Noncompetitive product inhibition; recombinant; pH 8.3, 25 °C; Ki(Diphosphate) 0.0008 M, concentration(L-Methionine) 0.0003 M, Ki(Diphosphate) 0.0004 M
  H2O + ATP + L-Methionine => Diphosphate + S-Adenosyl-L-methionine + Phosphate; rate law Noncompetitive product inhibition; recombinant; pH 8.3, 25 °C; Ki(Phosphate) 0.008 M, concentration(L-Methionine) 0.0003 M, Ki(Phosphate) 0.025 M
  H2O + L-Methionine + ATP => Phosphate + Diphosphate + S-Adenosyl-L-methionine; inhibited by Adenylyl imidodiphosphate; rate law Competitive inhibition; recombinant; pH 8.3, 25 °C; concentration(L-Methionine) 0.0003 M, Ki(Adenylyl imidodiphosphate) 4e-05 M
  ATP + L-Methionine + H2O => Diphosphate + Phosphate + S-Adenosyl-L-methionine; inhibited by S-Carbamylcysteine; rate law Noncompetitive inhibition; recombinant; pH 8.3, 25 °C; Ki(ATP) 0.018 M, concentration(S-Carbamylcysteine) 0.0003 M
  H2O + L-Methionine + ATP => S-Adenosyl-L-methionine + Phosphate + Diphosphate; rate law Noncompetitive product inhibition; recombinant; pH 8.3, 25 °C; Ki(S-Adenosyl-L-methionine) 1e-05 M, Ki(S-Adenosyl-L-methionine) 6e-05 M, concentration(ATP) 0.00015 M
  H2O + L-Methionine + ATP => S-Adenosyl-L-methionine + Phosphate + Diphosphate; inhibited by Triphosphate; rate law Noncompetitive inhibition; recombinant; pH 8.3, 25 °C; Ki(Triphosphate) 1.5e-05 M, concentration(ATP) 0.00015 M, Ki(Triphosphate) 5e-06 M
  ATP + L-Methionine + H2O => S-Adenosyl-L-methionine + Phosphate + Diphosphate; rate law Noncompetitive product inhibition; recombinant; pH 8.3, 25 °C; concentration(ATP) 0.00015 M, Ki(Phosphate) 0.012 M
  L-Methionine + ATP + H2O => Diphosphate + S-Adenosyl-L-methionine + Phosphate; rate law Noncompetitive product inhibition; recombinant; pH 8.3, 25 °C; Ki(Diphosphate) 0.0005 M, concentration(ATP) 0.00015 M
  ATP + L-Methionine + H2O => Phosphate + S-Adenosyl-L-methionine + Diphosphate; inhibited by Adenylyl imidodiphosphate; rate law Noncompetitive inhibition; recombinant; pH 8.3, 25 °C; concentration(ATP) 0.00015 M, Ki(Adenylyl imidodiphosphate) 5e-05 M
  L-Methionine + ATP + H2O => S-Adenosyl-L-methionine + Diphosphate + Phosphate; inhibited by S-Carbamylcysteine; rate law Competitive inhibition; recombinant; pH 8.3, 25 °C; Ki(S-Carbamylcysteine) 0.004 M, concentration(ATP) 0.00015 M
  L-Methionine + ATP + H2O => Diphosphate + S-Adenosyl-L-methionine + Phosphate; recombinant; pH 8.3, 25 °C; concentration(L-Methionine) 0.0006 M, Km(ATP) 0.00012 M
  ATP + H2O + L-Methionine => Phosphate + Diphosphate + S-Adenosyl-L-methionine; recombinant; pH 8.3, 25 °C; Km(ATP) 0.00013 M, concentration(L-Methionine) 0.0003 M
Mammalia: methionine adenosyltransferase (EC 2.5.1.6). Source: Mathematical modeling of polyamine metabolism in mammals (PMID 16709566).
  ATP + L-Methionine + H2O => Diphosphate + S-Adenosyl-L-methionine + Phosphate; Ki(L-Methionine) 5e-05 M, volume 1 l, concentration(L-Methionine) 5e-05 M, Km(L-Methionine) 4.1e-05 M, concentration(S-Adenosyl-L-methionine) 1e-08 M, Vmax 7.5e-09 M s^-1
Rattus norvegicus: methionine adenosyltransferase (EC 2.5.1.6).
  L-Methionine + H2O + ATP => S-Adenosyl-L-methionine + Phosphate + Diphosphate; rate law Hill Cooperativity; recombinant; pH 9, 37 °C; Vmax 1.25e-07 mol s^-1 g^-1, concentration(K+) 0.15 M, Hill coefficient(ATP) 0.8, S_half(ATP) 0.0005 M, concentration(Mg2+) 0.02 M, concentration(ATP) 5e-06 to 0.0025 M, concentration(L-Methionine) 0.00025 M
  L-Methionine + H2O + ATP => Diphosphate + S-Adenosyl-L-methionine + Phosphate; rate law Hill Cooperativity; recombinant; pH 9, 37 °C; S_half(ATP) 0.002 M, concentration(ATP) 2e-05 to 0.01 M, concentration(Mg2+) 0.02 M, Hill coefficient(ATP) 1.8, Vmax 5e-08 mol s^-1 g^-1, concentration(K+) 0.15 M, concentration(L-Methionine) 0.0015 M
  ATP + H2O + L-Methionine => S-Adenosyl-L-methionine + Diphosphate + Phosphate; rate law Hill Cooperativity; recombinant; pH 9, 37 °C; Hill coefficient(L-Methionine) 1.6, concentration(K+) 0.15 M, concentration(Mg2+) 0.02 M, concentration(L-Methionine) 2.5e-06 to 0.002 M, Vmax 5e-08 mol s^-1 g^-1, S_half(L-Methionine) 0.0005 M, concentration(ATP) 0.01 M
  H2O + ATP + L-Methionine => Diphosphate + Phosphate + S-Adenosyl-L-methionine; rate law Hill Cooperativity; recombinant; pH 9, 37 °C; concentration(ATP) 0.01 M, concentration(Dimethyl sulfoxide) 0.1, concentration(K+) 0.15 M, concentration(Mg2+) 0.02 M, Hill coefficient(L-Methionine) 1.1, concentration(L-Methionine) 2.5e-06 to 0.002 M, Vmax 5e-08 mol s^-1 g^-1, S_half(L-Methionine) 5e-05 M
  ATP + L-Methionine + H2O => Diphosphate + Phosphate + S-Adenosyl-L-methionine; rate law Hill Cooperativity; recombinant; pH 9, 37 °C; Hill coefficient(ATP) 1.2, concentration(K+) 0.15 M, Vmax 5e-08 mol s^-1 g^-1, concentration(ATP) 2e-05 to 0.01 M, concentration(Mg2+) 0.02 M, concentration(L-Methionine) 0.0015 M, S_half(ATP) 0.0005 M, concentration(Dimethyl sulfoxide) 0.1
  ATP + H2O + L-Methionine => Phosphate + S-Adenosyl-L-methionine + Diphosphate; rate law Hill Cooperativity; pH 9, 37 °C; Hill coefficient(L-Methionine) 0.4, concentration(Mg2+) 0.02 M, Vmax 6.5e-07 mol s^-1 g^-1, S_half(L-Methionine) 6e-06 M, concentration(ATP) 0.01 M, concentration(K+) 0.15 M, concentration(L-Methionine) 2.5e-07 to 0.0005 M
  H2O + ATP + L-Methionine => S-Adenosyl-L-methionine + Diphosphate + Phosphate; rate law Hill Cooperativity; pH 9, 37 °C; concentration(Mg2+) 0.02 M, concentration(K+) 0.15 M, Vmax 6.5e-07 mol s^-1 g^-1, concentration(ATP) 5e-06 to 0.0025 M, concentration(L-Methionine) 0.00025 M, Hill coefficient(ATP) 0.7, S_half(ATP) 7e-05 M
  ATP + L-Methionine + H2O => S-Adenosyl-L-methionine + Phosphate + Diphosphate; rate law Hill Cooperativity; recombinant; pH 9, 37 °C; concentration(K+) 0.0003 to 0.2 M, concentration(Mg2+) 0.02 M, concentration(ATP) 0.01 M, S_half(K+) 0.005 M, concentration(L-Methionine) 0.00025 M, Hill coefficient(K+) 0.7, Vmax 1.25e-07 mol s^-1 g^-1
  L-Methionine + ATP + H2O => Phosphate + Diphosphate + S-Adenosyl-L-methionine; rate law Hill Cooperativity; recombinant; pH 9, 37 °C; Hill coefficient(K+) 1.6, concentration(ATP) 0.01 M, concentration(K+) 0.0003 to 0.2 M, Vmax 5e-08 mol s^-1 g^-1, concentration(Mg2+) 0.02 M, concentration(L-Methionine) 0.0015 M, S_half(K+) 0.008 M
  H2O + ATP + L-Methionine => Phosphate + Diphosphate + S-Adenosyl-L-methionine; rate law Hill Cooperativity; recombinant; pH 9, 37 °C; Hill coefficient(K+) 1, concentration(ATP) 0.01 M, concentration(Mg2+) 0.02 M, concentration(K+) 0.0003 to 0.2 M, S_half(K+) 0.002 M, concentration(Dimethyl sulfoxide) 0.1, Vmax 5e-08 mol s^-1 g^-1, concentration(L-Methionine) 0.0015 M
Rattus norvegicus: methionine adenosyltransferase (EC 2.5.1.6). Source: Multiple species of mammalian S-adenosylmethionine synthetase. Partial purification and characterization (PMID 7213623).
  L-Methionine + ATP + H2O => S-Adenosyl-L-methionine + Phosphate + Diphosphate; tissue kidney; activated by Mg2+, K+; rate law Hill Cooperativity; pH 9, 37 °C; S_half(K+) 0.002 M, concentration(Mg2+) 0.02 M, Vmax 6.5e-07 mol s^-1 g^-1, concentration(K+) 0.0003 to 0.2 M, concentration(ATP) 0.01 M, Hill coefficient(K+) 0.7, concentration(L-Methionine) 0.00025 M
Rattus norvegicus: methionine adenosyltransferase (EC 2.5.1.6), Mat2a (P18298). Source: Multiple species of mammalian S-adenosylmethionine synthetase. Partial purification and characterization (PMID 7213623).
  H2O + ATP + L-Methionine => Diphosphate + Phosphate + S-Adenosyl-L-methionine; tissue liver; activated by K+, Mg2+; rate law Hill Cooperativity; recombinant; pH 9, 37 °C; concentration(L-Methionine) 5e-07 to 0.0005 M, S_half(L-Methionine) 1.7e-05 M, concentration(K+) 0.15 M, Vmax 1.25e-07 mol s^-1 g^-1, concentration(Mg2+) 0.02 M, Hill coefficient(L-Methionine) 0.6, concentration(ATP) 0.01 M
  L-Methionine + ATP + H2O => Diphosphate + Phosphate + S-Adenosyl-L-methionine; tissue liver; activated by Mg2+, K+; Vmax 1.25e-07 mol s^-1 g^-1, concentration(Mg2+) 0.002 to 0.03 M, concentration(K+) 0.15 M, concentration(L-Methionine) 0.00025 M, concentration(ATP) 0.01 M, S_half(Mg2+) 0.006 M